SFXN2 (Homo sapiens): relations recorded in Comparative Toxicogenomics Database
This database curates links between chemicals and genes. Its gene-to-gene pairs are inferred by rule, often only because both genes are linked to the same chemical, so the cited papers may not show a direct effect.

SFXN2 has its expression controlled by NOG [PMID 27188386]; TGFB1 [PMID 30165855].
SFXN2 is affected by 14-Deoxy-11,12-didehydroandrographolide [PMID 22101062]; 17beta-estradiol [PMID 16474171, 19167446, 30165855, 31614463]; BKM120 [PMID 36139627]; Enterolactone [PMID 19167446]; N(alpha)-methyl-L-tryptophan [PMID 31054353]; N-Nitrosopyrrolidine [PMID 32234424]; Resveratrol [PMID 19167446]; afimoxifene [PMID 21233418]; aflatoxin B1 [PMID 20106945]; all-trans-retinoic acid [PMID 23724009]; aristolochic acid A [PMID 33212167]; atrazine [PMID 22378314]; benzo[a]pyrene [PMID 19770486, 32234424]; benzo[a]pyrene diol epoxide I [PMID 26238291]; bisphenol A [PMID 16474171, 25181051, 29275510, 32145629, 32156529, 33376534 and 1 more]; cisplatin [PMID 27392435]; copper(II) sulfate [PMID 19549813]; coumestrol [PMID 19167446]; cyclosporin A [PMID 19770486, 20106945, 25562108, 27989131]; dicrotophos [PMID 28302478]; dorsomorphin [PMID 27188386]; doxorubicin [PMID 29803840]; estrogen [PMID 21233418]; genistein [PMID 16474171]; hydrogen peroxide [PMID 18951874].
SFXN2 is affected by hydroquinone O-beta-D-glucopyranoside [PMID 17103032]; leflunomide [PMID 28988120, 29427785]; nickel sulfate [PMID 22714537]; niclosamide [PMID 36318118]; ozone [PMID 35430440]; paracetamol [PMID 25704631, 26690555]; polychlorobiphenyl [PMID 16474171]; sotorasib [PMID 36139627]; sunitinib [PMID 31533062]; thapsigargin [PMID 22378314]; trametinib [PMID 36139627]; tunicamycin [PMID 22378314]; urethane [PMID 28818685]; valproic acid [PMID 15901671, 23179753, 24383497, 25192806, 25979313, 26272509 and 2 more].